Haiman2020 Functional enzyme states in the E.coli glycolytic proteome metabolic model (BioModels MODEL2012150003): LDH D enzyme module reactions
Organism: Escherichia coli
5 reactions and 1 gene.

1. LDH D1
   E_LDH_D + D-Lactate ⇌ E_LDH_D_c_lac__D  (cytosol)
   Genes: b1380

2. LDH_D3
   E_LDH_D_c_lac__D + Nicotinamide-adenine-dinucleotide ⇌ E_LDH_D_c_lac__D_nad  (cytosol)
   Genes: b1380

3. LDH_D5
   E_LDH_D_c_lac__D_nad ⇌ E_LDH_D_c_nadh_pyr  (cytosol)
   Genes: b1380

4. LDH_D4
   E_LDH_D_c_nadh_pyr ⇌ E_LDH_D_c_pyr + Nicotinamide-adenine-dinucleotide-reduced  (cytosol)
   Genes: b1380

5. D-lactate dehydrogenase
   E_LDH_D_c_pyr ⇌ E_LDH_D + Pyruvate  (cytosol)
   Genes: b1380